Fatty acids elongation in the endoplasmic reticulum

Organism: Plasmodium falciparum 3D7
Source: Malaria Parasite Metabolic Pathways (MPMP)

Category: Biochemistry > Lipid metabolism

Roles in the map and the genes that fill them:
- 3-hydroxy acyl-CoA dehydratase (EC 4.2.1.17): PF3D7_1017200 (enoyl-CoA hydratase-related protein, putative); PF3D7_1425200 (enoyl-CoA hydratase, putative)
- 3-hydroxyacyl-CoA dehydrogenase (EC 1.1.1.35): PF3D7_0422000 (steroid dehydrogenase, putative); PF3D7_0922900 (3-oxoacyl-[acyl-carrier-protein] reductase)
- 3-oxo-5-alpha-steroid 4-dehydrogenase, putative (EC 1.3.99.5): PF3D7_1135900
- Cyt b5 reductase (EC 1.6.2.2): PF3D7_1367500 (NADH-cytochrome b5 reductase, putative)
- fatty acid elongation protein, GNS1/SUR4 family (EC 2.3.1.199): PF3D7_0109300 (fatty acid elongation protein)
- fatty-acyl-CoA synthase (EC 6.2.1.3): PF3D7_0525100 (acyl-CoA synthetase); PF3D7_0619500 (acyl-CoA synthetase); PF3D7_0731600 (acyl-CoA synthetase); PF3D7_1477900 (acyl-CoA synthetase, pseudogene); PF3D7_1479000 (acyl-CoA synthetase)
- long chain fatty acid elongation enzyme, putative: PF3D7_0920000 (elongation of fatty acids protein, putative)
- long chain polyunsaturated fatty acid elongation enzyme, putative (EC 2.3.1.199): PF3D7_0605900 (elongation of fatty acids protein, putative)
- long-chain-fatty-acid-CoA ligase (EC 6.2.1.3): PF3D7_0215000 (acyl-CoA synthetase); PF3D7_0215300 (acyl-CoA synthetase); PF3D7_0301000 (acyl-CoA synthetase); PF3D7_0401900 (acyl-CoA synthetase); PF3D7_1200700 (acyl-CoA synthetase); PF3D7_1238800 (acyl-CoA synthetase); PF3D7_1253400 (acyl-CoA synthetase); PF3D7_1372400 (acyl-CoA synthetase)
- stearoyl-CoA desaturase (EC 1.14.19.1): PF3D7_0511200
- very-long-chain (3R)-3-hydroxyacyl-CoA dehydratase (EC 1.3.99.5): PF3D7_1135900 (3-oxo-5-alpha-steroid 4-dehydrogenase, putative)
